# Urokinase (PW125956)

Organism: Homo sapiens
Category: Drug Action

## Summary
Urokinase is a serine protease that functions as a recombinant tissue plasminogen activator. It is administered intravenously and used to treat conditions caused by arterial blood clots such as acute ischemic stroke, acute myocardial infarction, acute massive pulmonary embolism and blocked central venous access devices. It targets plasminogen in blood vessels where these clots occur. The clotting process consists of two pathways, intrinsic and extrinsic, which converge to create stable fibrin which traps platelets and forms a hemostatic plug. The intrinsic pathway is activated by trauma inside the vasculature system, when there is exposed endothelial collagen. Endothelial collagen only becomes exposed when there is damage. The pathway starts with plasma kallikrein activating factor XII. The activated factor XIIa activates factor XI. Factor IX is then activated by factor XIa. Thrombin activates factor VIII and a Calicum-phospholipid-XIIa-VIIIa complex forms. This complex then activates factor X, the merging point of the two pathways. The extrinsic pathway is activated when external trauma causes blood to escape the vasculature system. Activation occurs through tissue factor released by endothelial cells after external damage. The tissue factor is a cellular receptor for factor VII. In the presence of calcium, the active site transitions and a TF-VIIa complex is formed. This complex aids in activation of factors IX and X. Factor V is activated by thrombin in the presence of calcium, then the activated factor Xa, in the presence of phospholipid, calcium and factor Va can convert prothrombin to thrombin. The extrinsic pathway occurs first, producing a small amount of thrombin, which then acts as a positive feedback on several components to increase the thrombin production. Thrombin converts fibrinogen to a loose, unstable fibrin and also activates factor XIII. Factors XIIIa strengthens the fibrin-fibrin and forms a stable, mesh fibrin which is essential for clot formation. The blood clot can be broken down by the enzyme plasmin. Plasmin is formed from plasminogen by tissue plasminogen activator. Urokinase acts as a tissue plasminogen activator. It binds to clots with fibrin where it causes hydrolysis of the arginine-valine bond in plasminogen, aiding its conversion to plasmin. The plasmin degrades the stable fibrin and causes lysis of the clot. The activity of Urokinase depends on the presence of fibrin. Only small amounts of plasmin is formed from plasminogen when there is no fibrin. Urokinase in the presence of fibrin obtains a higher affinity for plasminogen, thus leading to its increased activity. Urokinase undergoes metabolism by proteases and is excreted in bile and urine.

## Proteins
Plasma kallikrein (KLKB1, P03952); Coagulation factor XII (F12, P00748); Collagen alpha-1(I) chain (COL1A1, P02452); Coagulation factor VII (F7, P08709); Tissue factor (F3, P13726); Coagulation factor XIII A chain (F13A1, P00488); Coagulation factor XIII B chain (F13B, P05160); Coagulation factor XI (F11, P03951); Coagulation factor IX (F9, P00740); Prothrombin (F2, P00734); Coagulation factor VIII (F8, P00451); Coagulation factor V (F5, P12259); Coagulation factor X (F10, P00742); Fibrinogen alpha chain (FGA, P02671); Fibrinogen beta chain (FGB, P02675); Fibrinogen gamma chain (FGG, P02679); Tissue-type plasminogen activator (PLAT, P00750); Plasminogen (PLG, P00747)

## Compounds and other labels in the diagram
Calcium; Cortexolone

## References
PMID 27104852, PMID 17118695, PMID 17042782